Curated chemical-gene interactions, Comparative Toxicogenomics Database
Organism: Rattus norvegicus

Interactions in context:
- UGT2B15 protein results in increased metabolism of the compound (PMID 7574722)

Compound: 3-hydroxybiphenyl (MeSH C059903)
